MNXR164328: reaction in the MetaNetX namespace

Reaction: a [DhbF non-ribosomal peptide synthase] + L-threonyl-5'-AMP = AMP + O-[S-(L-threonyl)pantetheine-4'-phosphoryl]-L-serine residue
Mass and charge balanced.

The same reaction in each source database:
- MetaCyc RXN-19452: (L-threonyl)adenylate + a [DhbF non-ribosomal peptide synthase] => an L-threonyl-[DhbF non-ribosomal peptide synthase] + AMP + H+
